A KEGG ortholog group

Functional classification:
  KEGG Orthology (KO) > Brite Hierarchies > Protein families: metabolism > Peptidases and inhibitors
  Enzymes > 3. Hydrolases > 3.4  Acting on peptide bonds (peptidases) > 3.4.11  Aminopeptidases > 3.4.11.6  aminopeptidase B
  Enzymes > 3. Hydrolases > 3.4  Acting on peptide bonds (peptidases) > 3.4.11  Aminopeptidases > 3.4.11.10  bacterial leucyl aminopeptidase
  Peptidases and inhibitors > Metallo peptidases > Family M28: aminopeptidase Y family

This ortholog is aminopeptidase YwaD.
KEGG ortholog K19701
Symbol: ywaD
EC: 3.4.11.6, 3.4.11.10

Genes in model organisms:
  Bacillus subtilis subsp. subtilis 168: ywaD

Cross-references:
  COG: COG2234

References:
  Fundoiano-Hershcovitz Y et al. The ywad gene from Bacillus subtilis encodes a double-zinc aminopeptidase. FEMS Microbiol Lett 243:157-63 (2005) doi:10.1016/j.femsle.2004.12.001
